Pathway figure: Cooperative Regulation of Neurotransmitter Release by Rab3a and Synapsin II
Paper: Cooperative Regulation of Neurotransmitter Release by Rab3a and Synapsin II. William L. Coleman, et al. Mol Cell Neurosci. ;44(2):190-200. PMC4522281, F7

Caption: A. Cartoon showing the organization of docked vesicles around bands of active zone material (AZM) observed by electron tomography (). The diagram shows “primary” vesicles (gray) enclosed between the bands of AZM and “secondary” vesicles observed at the periphery of AZM. Most likely, primary vesicles would have higher release probabilities being in the immediate vicinity of Ca2+ channel clusters.B. A hypothetical model proposing that upon interacting with AZM, a vesicle can be either docked as “primary”, or as “secondary”, or fused with the plasma membrane releasing neurotransmitter. Rab3a promotes vesicle targeting to AZM and docking. Synapsin II positively regulates the pathway that diverts the vesicles from other pathways to become docked as “secondary”.
